Pathway: L-valine biosynthesis
Organism: Streptococcus sanguinis (strain SK36)

Class: Amino-acid biosynthesis

Sub-pathway: L-valine from pyruvate
Step 2 of 4: Ketol-acid reductoisomerase (NADP(+)), gene ilvC (SSA_1968), UniProt A3CQ86, EC 1.1.1.86
  (2R)-2,3-dihydroxy-3-methylbutanoate + NADP(+) = (2S)-2-acetolactate + NADPH + H(+) [RHEA:22068]
  (2R,3R)-2,3-dihydroxy-3-methylpentanoate + NADP(+) = (S)-2-ethyl-2-hydroxy-3-oxobutanoate + NADPH + H(+) [RHEA:13493]
  Cofactors: Mg(2+)
  Function: Involved in the biosynthesis of branched-chain amino acids (BCAA). Catalyzes an alkyl-migration followed by a ketol-acid reduction of (S)-2-acetolactate (S2AL) to yield (R)-2,3-dihydroxy-isovalerate. In the isomerase reaction, S2AL is rearranged via a Mg-dependent methyl migration to produce 3-hydroxy-3-methyl-2-ketobutyrate (HMKB). In the reductase reaction, this 2-ketoacid undergoes a metal-dependent reduction by NADPH to yield (R)-2,3-dihydroxy-isovalerate.
  Evidence for the pathway: by sequence model
Step 3 of 4: Dihydroxy-acid dehydratase, gene ilvD (SSA_2286), UniProt A3CR42, EC 4.2.1.9
  (2R)-2,3-dihydroxy-3-methylbutanoate => 3-methyl-2-oxobutanoate + H2O [RHEA:24809]
  (2R,3R)-2,3-dihydroxy-3-methylpentanoate => (S)-3-methyl-2-oxopentanoate + H2O [RHEA:27694]
  Cofactors: [2Fe-2S] cluster, Mg(2+)
  Function: Functions in the biosynthesis of branched-chain amino acids. Catalyzes the dehydration of (2R,3R)-2,3-dihydroxy-3-methylpentanoate (2,3-dihydroxy-3-methylvalerate) into 2-oxo-3-methylpentanoate (2-oxo-3-methylvalerate) and of (2R)-2,3-dihydroxy-3-methylbutanoate (2,3-dihydroxyisovalerate) into 2-oxo-3-methylbutanoate (2-oxoisovalerate), the penultimate precursor to L-isoleucine and L-valine, respectively.
  Evidence for the pathway: by sequence model
